# Guanethidine (INN)
KEGG drug D08030

[Properties]
  Formula: C10H22N4
  Exact mass: 198.1844
  Mol weight: 198.31

[Efficacy]
  Antihypertensive, Miotic, Noradrenaline release inhibitor

[Targets]
  SLC6A2 (NAT1)

[Pathways of the targets]
  Synaptic vesicle cycle (hsa04721)

[Class]
  Cardiovascular agent
  DG01739  Peripherally-acting antiadrenergic
  Neuropsychiatric agent
  DG03085  Selective norepinephrine reuptake inhibitor (NRI)
  Ophthalmic agent
  DG03201  Intraocular pressure lowering agent

[Classification]
  Anatomical Therapeutic Chemical (ATC) classification > C CARDIOVASCULAR SYSTEM > C02 ANTIHYPERTENSIVES > C02C ANTIADRENERGIC AGENTS, PERIPHERALLY ACTING > C02CC Guanidine derivatives > C02CC02 Guanethidine
  Anatomical Therapeutic Chemical (ATC) classification > S SENSORY ORGANS > S01 OPHTHALMOLOGICALS > S01E ANTIGLAUCOMA PREPARATIONS AND MIOTICS > S01EX Other antiglaucoma preparations > S01EX01 Guanethidine
  Drug groups > Cardiovascular agent > DG01739  Peripherally-acting antiadrenergic > DG00258  Guanethidine
  Drug groups > Neuropsychiatric agent > DG03085  Selective norepinephrine reuptake inhibitor (NRI) > DG00258  Guanethidine
  Drug groups > Ophthalmic agent > DG03201  Intraocular pressure lowering agent > DG00258  Guanethidine
  Target-based classification of drugs > Transporters > Solute carrier family > SLC6 > SLC6A2 (NAT1)

[Comment]
  Guanidine derivative
  Same as: C07036
  ATC code: C02CC02 S01EX01
  Chemical structure group: DG00258

[Cross-references]
  CAS: 55-65-2
  PubChem: 96024723
  LigandBox: D08030
  NIKKAJI: J4.562D
